Glycolysis in Culex tarsalis (Encephalitis mosquito)

Class: Carbohydrate degradation

Sub-pathway: D-glyceraldehyde 3-phosphate from glycerone phosphate
Step 1 of 1: Triosephosphate isomerase, gene Tpi, UniProt P30741, EC 5.3.1.1
  D-glyceraldehyde 3-phosphate = dihydroxyacetone phosphate [RHEA:18585]
